Genistein
Rana temporaria, Comparative Toxicogenomics Database, MeSH D019833

Effects on cell and tissue processes:
- Genistein inhibits the reaction [Chlorides results in increased potassium ion export across plasma membrane], in Erythrocytes, Cells, Cultured (PMID 19936761)
- Genistein inhibits the reaction [Sodium Chloride deficiency promotes the reaction [Chlorides results in increased potassium ion export across plasma membrane]], in Erythrocytes, Cells, Cultured (PMID 19936761)
- Genistein inhibits the reaction [Chlorides results in increased potassium ion import across plasma membrane], in Erythrocytes, Cells, Cultured (PMID 19936761)
- Genistein inhibits the reaction [[Sodium Chloride deficiency co-treated with Ouabain] promotes the reaction [Chlorides results in increased potassium ion import across plasma membrane]], in Erythrocytes, Cells, Cultured (PMID 19936761)
